thermolides biosynthetic gene cluster (FunBGCs FBGC00581)

Organism: Talaromyces thermophilus NRRL 2155
Core enzymes: HR-PKS, NRPS

Genes, in cluster order
- thmE (Talth__000003; Talth_:cds.g3.t1; 511 aa, -): acetyltransferase ThmE
- thmB (Talth__000004; Talth_:cds.g4.t1; 1622 aa, -): nonribosomal peptide synthetase ThmB
- thmA (Talth__000005; Talth_:cds.g5.t1; 2544 aa, +): polyketide synthase ThmA
- thmC (Talth__000006; Talth_:cds.g6.t1; 315 aa, +): short-chain dehydrogenase/reductase ThmC

References: PMID 31904941, doi:10.1021/jacs.9b11410